Gut‐liver axis role in NASH and ASH liver inflammation
Pro‐inflammatory signalling and gut‐liver axis in non‐alcoholic and alcoholic steatohepatitis: Differences and similarities along the path. Trenton Glaser, et al. J Cell Mol Med. 2020 Jun;24(11):5955-5965. PMC7294142, F3

Schematic representation of gut‐liver axis role in NASH and ASH liver inflammation. (1) These diseases determine a condition of leaky gut as a consequence of the alteration of the normal bowel wall; (2) increased levels of PAMPS (LPS) are released in blood; (3) these in turn stimulate TLR4 pathway and liver inflammation. ASH, alcoholic steatohepatitis; LBP, LPS binding protein; LPS, lipopolysaccharide; NASH, non‐alcoholic steatohepatitis; PAMPs, pathogen‐associated molecular patterns; TLR4, Toll‐like receptor 4
